A KEGG ortholog group

[Diseases]
  Charcot-Marie-Tooth disease (H00264)
  Myofibrillar myopathies (H00595)
  Distal hereditary motor neuropathies (H00856)

[Functional classification]
  KEGG Orthology (KO) > Brite Hierarchies > Protein families: metabolism > Protein kinases
  KEGG Orthology (KO) > Brite Hierarchies > Protein families: genetic information processing > Chaperones and folding catalysts
  KEGG Orthology (KO) > Brite Hierarchies > Protein families: genetic information processing > Membrane trafficking
  Protein kinases > Serine/threonine kinases: Other > H11 family
  Chaperones and folding catalysts > Heat shock proteins > HSP20
  Membrane trafficking > Autophagy > Aggrephagy > Other aggrephagy associated proteins

The ortholog described above: heat shock protein beta-8
KEGG ortholog K08879
Symbol: HSPB8

[Genes in model organisms]
  Homo sapiens (human): HSPB8
  Mus musculus (house mouse): Hspb8
  Rattus norvegicus (rat): Hspb8
  Danio rerio (zebrafish): hspb8

[References]
  Ke L et al. HSPB1, HSPB6, HSPB7 and HSPB8 protect against RhoA GTPase-induced remodeling in tachypaced atrial myocytes. PLoS One 6:e20395 (2011) doi:10.1371/journal.pone.0020395
  Shemetov AA et al. Phosphorylation of human small heat shock protein HspB8 (Hsp22) by ERK1 protein kinase. Mol Cell Biochem 355:47-55 (2011) doi:10.1007/s11010-011-0837-y
  Chowdary TK et al. Mammalian Hsp22 is a heat-inducible small heat-shock protein with chaperone-like activity. Biochem J 381:379-87 (2004) doi:10.1042/BJ20031958
